Organism: Homo sapiens

Regulation collected from pathway and interaction resources:
AR (Androgen receptor) regulates transcription of [this gene product] [HTRIdb; PMID 20610535]
Binding partners, no direction known: PTPRN [HPRD, Lit-BM-17, SPIKE; PMID 16273344, 17145710]

Intercellular roles and location: intracellular, transmembrane, transmembrane predicted

Target: SNX19
Identifier: Q92543
Protein name: Sorting nexin-19